# HMGB1 (high mobility group box 1)

Organism: Homo sapiens
Source: CollecTRI
Content: signed transcription factor to target gene interactions collected from curated and text-mined resources

Activated targets (4):
- TNF (tumor necrosis factor): CytReg, GOA (sign from the factor's usual mode); PMID 18218727, 19158276
- IL5 (interleukin 5): CytReg; PMID 9047378
- IL2RA (interleukin 2 receptor subunit alpha): SIGNOR; PMID 7862168
- IL1B (interleukin 1 beta): CytReg; PMID 18173740
